S1P2 pathway
Source: NCI Pathway Interaction Database, through Pathway Commons. Organism: Homo sapiens.
Genes (25): CDH5, ELK1, FOS, GNA11, GNA12, GNA13, GNA14, GNA15, GNAI1, GNAI2, GNAI3, GNAO1, GNAQ, GNAZ, JUN, MAPK1, MAPK14, MAPK3, MAPK8, PAK1, PIK3CA, PIK3R1, RAC1, RHOA, S1PR2
Small molecules (3): Ca ++; GTP; sphingosine 1-phosphate
These relations were computed from reaction records, so a cited paper may support only one of the underlying steps.

Relations between its molecules:
- Ca ++ affects MAPK1, MAPK3 [PMID 1330321, 7898932, 7992057, 8223433, 8226933, 8248196 and 72 more].
- GTP affects MAPK14 [PMID 7592586, 7693711, 7839144, 7914033, 7997261, 8622669 and 35 more]; MAPK1, MAPK3 [PMID 1330321, 7898932, 7992057, 8223433, 8226933, 8248196 and 68 more]; MAPK8 [PMID 7600581, 7600582, 7652575, 8805275, 8878481, 8910292 and 43 more]; PAK1 [PMID 8107774, 9764820, 10559936, 10791986, 10793146, 11094076 and 16 more].
- sphingosine 1-phosphate affects GNA11, GNA12, GNA13, GNA14, GNA15, GNAI1, GNAI2, GNAI3, GNAO1, GNAZ; GNAQ [PMID 25980589]; MAPK14 [PMID 7592586, 7693711, 7839144, 7914033, 7997261, 8622669 and 17 more]; MAPK1, MAPK3 [PMID 1330321, 7898932, 7992057, 8223433, 8226933, 8248196 and 71 more]; MAPK8 [PMID 7600581, 7600582, 7652575, 8805275, 8910292, 9108083 and 18 more]; RAC1 [PMID 7627555, 9808620, 9854026, 9860979, 10640397, 10727406 and 50 more]; RHOA [PMID 9831565, 9854026, 11094076, 11150298, 12588974, 12689593 and 9 more]; S1PR2 [PMID 26518876].
- Each of FOS, JUN changes the state of ELK1 [PMID 10617617].
- GNA12 changes the state of RHOA [PMID 9854026, 10364236, 10766830, 11094076, 12446789, 12588974 and 5 more].
- GNA13 changes the state of RHOA [PMID 7479768, 7721814, 7753201, 8276860, 8643598, 8810315 and 91 more].
- Each of GNAI1, GNAI2, GNAI3, GNAO1, GNAZ changes the state of MAPK1, MAPK3 [PMID 1330321, 1883394, 7898932, 7992057, 8125934, 8223433 and 84 more]; RAC1 [PMID 9854026, 10640397, 10734086, 11150298, 12588974, 12810709 and 5 more].
- MAPK1 changes the state of FOS [PMID 7588633, 7816602, 10617617, 11739397, 12134156, 12972619 and 13 more]; JUN [PMID 1496019, 1922387, 7600582, 7737130, 7744008, 7992057 and 167 more].
- MAPK3 changes the state of FOS [PMID 7588633, 7816602, 10617617, 11739397, 12134156, 12972619 and 14 more]; JUN [PMID 1496019, 1922387, 7600582, 7737130, 7744008, 7992057 and 167 more].
- PIK3CA changes the state of RAC1 [PMID 1374684, 1381348, 1652056, 2466336, 2833705, 7543144 and 277 more].
- PIK3R1 changes the state of RAC1 [PMID 1372019, 1374684, 1381348, 1652056, 2466336, 2833705 and 351 more].
- RAC1 changes the state of MAPK8 [PMID 7600581, 7600582, 7652575, 8805275, 8878481, 8910292 and 50 more]; PAK1 [PMID 8107774, 9764820, 10075701, 10559936, 10791986, 10793146 and 23 more].
- RHOA changes the state of MAPK1, MAPK3 [PMID 1330321, 7898932, 7992057, 8223433, 8226933, 8248196 and 70 more]; RAC1 [PMID 9854026, 10640397, 10734086, 11150298, 12588974, 12810709 and 5 more].
- S1PR2 changes the state of RHOA [PMID 9854026, 11094076, 12588974, 12761884, 15240112, 16540666].
- Each of GNA11, GNA14, GNA15, GNAQ controls phosphorylation of MAPK14 [PMID 7592586, 7693711, 7839144, 7914033, 7997261, 8622669 and 22 more]; MAPK8 [PMID 7600581, 7600582, 7652575, 8805275, 8910292, 9108083 and 18 more].
- Each of GNAI1, GNAI2, GNAI3, GNAO1, GNAZ, S1PR2 controls phosphorylation of MAPK14 [PMID 7592586, 7693711, 7839144, 7914033, 7997261, 8622669 and 17 more]; MAPK1, MAPK3 [PMID 1330321, 7898932, 7992057, 8223433, 8226933, 8248196 and 68 more]; MAPK8 [PMID 7600581, 7600582, 7652575, 8805275, 8910292, 9108083 and 18 more].
- RAC1 controls phosphorylation of MAPK8 [PMID 7600581, 7600582, 7652575, 8805275, 8878481, 8910292 and 50 more].
- RHOA controls phosphorylation of CDH5 [PMID 17431187]; MAPK1, MAPK3 [PMID 1330321, 7898932, 7992057, 8223433, 8226933, 8248196 and 68 more]; MAPK8 [PMID 7600581, 7600582, 7652575, 8805275, 8910292, 9108083 and 18 more].
- Found in complexes with one another: GNA12, GNA13, S1PR2.
- Found in complexes with one another: GNA11, S1PR2.
- Found in complexes with one another: GNA14, S1PR2.
- Found in complexes with one another: GNA15, S1PR2.
- Found in complexes with one another: GNAI1, S1PR2.
- Found in complexes with one another: GNAI2, S1PR2.
- Found in complexes with one another: GNAI3, S1PR2.
- Found in complexes with one another: GNAO1, S1PR2.
- Found in complexes with one another: GNAQ, S1PR2.
- Found in complexes with one another: GNAZ, S1PR2.
- Found in complexes with one another: FOS, JUN [PMID 7816143, 8628277, 9334186, 9443941, 9510247, 9732876 and 8 more].
- Found in complexes with one another: PIK3CA, PIK3R1 [PMID 10372961, 10508235, 11114738, 13678960, 14681455, 15689573 and 7 more].